Organism: Sorangium cellulosum (strain So ce56) (Polyangium cellulosum (strain So ce56))

Sub-pathway: AMP from ADP
Step 1 of 1: Adenylate kinase, gene adk (sce7942), UniProt A9FGE0, EC 2.7.4.3
  AMP + ATP = 2 ADP [RHEA:12973]
  Location: Cytoplasm
  Evidence for the pathway: by sequence model

Sub-pathway: AMP from adenine
Step 1 of 1: Adenine phosphoribosyltransferase, gene apt (sce2983), UniProt A9GFF3, EC 2.4.2.7
  AMP + diphosphate = 5-phospho-alpha-D-ribose 1-diphosphate + adenine [RHEA:16609]
  Location: Cytoplasm
  Evidence for the pathway: by sequence model

Pathway: AMP biosynthesis via salvage pathway (purine metabolism) in Sorangium cellulosum (strain So ce56) (Polyangium cellulosum (strain So ce56)).
